Reaction: (E)-feruloyl-CoA (MNXM1369395) + agmatine (MNXM328) = 2 H(+) (MNXM1) + feruloylagmatine (MNXM727049) + CoA (MNXM727276)
Mass and charge balanced.
Compounds:
- (E)-feruloyl-CoA (MNXM1369395; chebi:87305), C31H40N7O19P3S, charge -4, SMILES COC1=CC(/C=C/C(=O)SCCNC(=O)CCNC(=O)[C@H](O)C(C)(C)COP(=O)([O-])OP(=O)([O-])OC[C@H]2O[C@@H](N3C=NC4=C3N=CN=C4N)[C@H](O)[C@@H]2OP(=O)([O-])[O-])=CC=C1O
- agmatine (MNXM328; chebi:58145), C5H16N4, charge 2, SMILES NC(=[NH2+])NCCCC[NH3+]
- H(+) (MNXM1; mnx:PROTON), H, charge 1, SMILES [H+]
- feruloylagmatine (MNXM727049; chebi:75544), C15H22N4O3, charge 0, SMILES COC1=CC(/C=C/C(=O)NCCCCNC(=N)N)=CC=C1O
- CoA (MNXM727276; chebi:57287), C21H32N7O16P3S, charge -4, SMILES CC(C)(COP(=O)([O-])OP(=O)([O-])OC[C@H]1O[C@@H](N2C=NC3=C2N=CN=C3N)[C@H](O)[C@@H]1OP(=O)([O-])[O-])[C@@H](O)C(=O)NCCC(=O)NCCS

The same reaction in each source database:
- KEGG: Feruloyl-CoA + Agmatine <=> CoA + Feruloylagmatine
- ModelSEED: Agmatine + Feruloyl-CoA = CoA + H+ + Feruloylagmatine

Names: feruloyl-CoA:agmatine feruloyltransferase; R09255; agmatine N(4)-coumaroyltransferase
EC numbers: 2.3.1.64 (agmatine N(4)-coumaroyltransferase)
Source identifiers: KEGG R09255, ModelSEED rxn16115
MetaNetX MNXR112690
